Reaction catalysed:
- (2E)-geranyl diphosphate + H2O = (R)-linalool + diphosphate
Rhea reactions: (2E)-geranyl diphosphate + H2O = (R)-linalool + diphosphate (RHEA:15809)
Cofactors recorded on its proteins: Mg(2+) (16), Mn(2+) (11), K(+) (1)
Pathways recorded on its proteins:
- Secondary metabolite biosynthesis; terpenoid biosynthesis (8)
- Terpene metabolism; oleoresin biosynthesis (3)
- Plant hormone biosynthesis; gibberellin biosynthesis (1)

Swiss-Prot proteins (16 in 12 organisms):
- Artemisia annua (Sweet wormwood): QH1 (Q9SPN0), QH5 (Q9SPN1)
- Cannabis sativa (Hemp) (Marijuana): TPS19BL (A0A4Y5QZ62)
- Hedychium coronarium (White butterfly ginger-lily): TPS8 (U5PZT6)
- Lavandula angustifolia (Lavender): Q2XSC5
- Mentha aquatica (Water mint): Q8H2B4
- Ocimum basilicum (Sweet basil): LIS (Q5SBP3)
- Picea glauca (White spruce) (Pinus glauca): TPS-Lin (F2XF93)
- Picea sitchensis (Sitka spruce) (Pinus sitchensis): TPS-Lin-1 (F2XFA6), TPS-Lin-2 (C0PPR1)
- Psilocybe cubensis (Psychedelic mushroom) (Stropharia cubensis): cubB (A0A8H7XMX0), cubD (A0A8H8CFI5), cubE (A0A8H7XQ49)
- Solanum lycopersicum (Tomato) (Lycopersicon esculentum): TPS5 (Q1XBU5)
- Streptomyces clavuligerus: SCLAV_p1185 (D5SL78)
- Zea mays (Maize): TPS1 (Q84ZW8)

This is EC 4.2.3.26, R-linalool synthase.
Other names: (-)-3R-linalool synthase; (3R)-linalool synthase
Class: Lyases (EC 4.-.-.-) > Carbon-oxygen lyases (EC 4.2.-.-) > Acting on phosphates (EC 4.2.3.-)
Comments:
- Geranyl diphosphate cannot be replaced by isopentenyl diphosphate, prenyl diphosphate, farnesyl diphosphate or geranylgeranyl diphosphate as substrate.
- Unlike many other monoterpene synthases, only a single product, (3R)-linalool, is formed.
